Erwinia phage DNA endonuclease-like protein
KEGG ortholog K27254
